# Fructose 1-phosphate(pyranose)
KEGG compound C05001

## Properties
Formula: C6H13O9P
Mass: 260.0297

## Cross-references
PubChem: 7488
ChEBI: 37516
